Pathway: adenosylcobalamin biosynthesis
Organism: Yersinia pseudotuberculosis serotype I (strain IP32953)

Class: Cofactor biosynthesis

Sub-pathway: precorrin-2 from uroporphyrinogen III
Step 1 of 1: Siroheme synthase 1, gene cysG1 (YPTB0764), UniProt Q66EC9, EC 2.1.1.107, 1.3.1.76, 4.99.1.4
  uroporphyrinogen III + 2 S-adenosyl-L-methionine = precorrin-2 + 2 S-adenosyl-L-homocysteine + H(+) [RHEA:32459]
  precorrin-2 + NAD(+) = sirohydrochlorin + NADH + 2 H(+) [RHEA:15613]
  siroheme + 2 H(+) = sirohydrochlorin + Fe(2+) [RHEA:24360]
  Function: Multifunctional enzyme that catalyzes the SAM-dependent methylations of uroporphyrinogen III at position C-2 and C-7 to form precorrin-2 via precorrin-1. Then it catalyzes the NAD-dependent ring dehydrogenation of precorrin-2 to yield sirohydrochlorin. Finally, it catalyzes the ferrochelation of sirohydrochlorin to yield siroheme.
  Evidence for the pathway: by sequence model
Step 1 of 1: Siroheme synthase 2, gene cysG2 (YPTB3743), UniProt Q664M6, EC 2.1.1.107, 1.3.1.76, 4.99.1.4
  uroporphyrinogen III + 2 S-adenosyl-L-methionine = precorrin-2 + 2 S-adenosyl-L-homocysteine + H(+) [RHEA:32459]
  precorrin-2 + NAD(+) = sirohydrochlorin + NADH + 2 H(+) [RHEA:15613]
  siroheme + 2 H(+) = sirohydrochlorin + Fe(2+) [RHEA:24360]
  Function: Multifunctional enzyme that catalyzes the SAM-dependent methylations of uroporphyrinogen III at position C-2 and C-7 to form precorrin-2 via precorrin-1. Then it catalyzes the NAD-dependent ring dehydrogenation of precorrin-2 to yield sirohydrochlorin. Finally, it catalyzes the ferrochelation of sirohydrochlorin to yield siroheme.
  Evidence for the pathway: by sequence model

Sub-pathway: sirohydrochlorin from precorrin-2
Step 1 of 1: Siroheme synthase 1, gene cysG1 (YPTB0764), UniProt Q66EC9, EC 2.1.1.107, 1.3.1.76, 4.99.1.4
  uroporphyrinogen III + 2 S-adenosyl-L-methionine = precorrin-2 + 2 S-adenosyl-L-homocysteine + H(+) [RHEA:32459]
  precorrin-2 + NAD(+) = sirohydrochlorin + NADH + 2 H(+) [RHEA:15613]
  siroheme + 2 H(+) = sirohydrochlorin + Fe(2+) [RHEA:24360]
  Evidence for the pathway: by sequence model
Step 1 of 1: Siroheme synthase 2, gene cysG2 (YPTB3743), UniProt Q664M6, EC 2.1.1.107, 1.3.1.76, 4.99.1.4
  uroporphyrinogen III + 2 S-adenosyl-L-methionine = precorrin-2 + 2 S-adenosyl-L-homocysteine + H(+) [RHEA:32459]
  precorrin-2 + NAD(+) = sirohydrochlorin + NADH + 2 H(+) [RHEA:15613]
  siroheme + 2 H(+) = sirohydrochlorin + Fe(2+) [RHEA:24360]
  Evidence for the pathway: by sequence model
